MNXR181565: alcohol dehydrogenase [NAD(P)+]

Reaction: NADH + H(+) + abieta-7,13-dien-18-al = neoabietadienol + NAD(+)
Mass and charge balanced.
Compounds:
- NADH (MNXM10; chebi:57945), C21H27N7O14P2, charge -2, SMILES NC(=O)C1=CN([C@@H]2O[C@H](COP(=O)([O-])OP(=O)([O-])OC[C@H]3O[C@@H](N4C=NC5=C4N=CN=C5N)[C@H](O)[C@@H]3O)[C@@H](O)[C@H]2O)C=CC1
- H(+) (MNXM1; mnx:PROTON), H, charge 1, SMILES [H+]
- abieta-7,13-dien-18-al (MNXM490943; chebi:29509), C20H30O, charge 0, SMILES CC(C)C1=CC2=CC[C@@H]3[C@](C)(CCC[C@@]3(C)C=O)[C@H]2CC1
- neoabietadienol (MNXM165011; metacycM:CPD-8709), C20H32O, charge 0, SMILES CC(C)=C1C=C2CCC3[C@](C)(CO)CCC[C@]3(C)[C@H]2CC1
- NAD(+) (MNXM8; chebi:57540), C21H26N7O14P2, charge -1, SMILES NC(=O)C1=CC=C[N+]([C@@H]2O[C@H](COP(=O)([O-])OP(=O)([O-])OC[C@H]3O[C@@H](N4C=NC5=C4N=CN=C5N)[C@H](O)[C@@H]3O)[C@@H](O)[C@H]2O)=C1
EC numbers: 1.1.1.71 (alcohol dehydrogenase [NAD(P)(+)])

The same reaction in each source database:
- ModelSEED rxn36239 (alcohol dehydrogenase [NAD(P)+]; ALCOHOL-DEHYDROGENASE-NADP+-RXN.c.metaexp.CPD-8693_CPD-8709_NAD_NADH; alcohol dehydrogenase [NAD(P)]; alcohol:NAD(P)+ oxidoreductase; aldehyde reductase (NADPH/NADH); retinal reductase): NAD + neoabietadienol = NADH + H+ + Abietal
